Organism: Homo sapiens
Source: OmniPath curated transcription factor targets

Targets, with the resources that list them (3):
- STAT3 (signal transducer and activator of transcription 3): KEGG
- NR4A1 (nuclear receptor subfamily 4 group A member 1): KEGG
- TAS1R3 (taste 1 receptor member 3): KEGG

Transcription factor: LCT (lactase)
